Caption: An integrated mitigation model is proposed to reduce the poultry gut resistome. The framework brings together three synergistic strategies. (A) Microbe-based interventions, including probiotics, synbiotics, and phage cocktails, enhance ecological competition, improve barrier integrity, and limit HGT. (B) Nutritional and phytochemical approaches, such as SCFAs, polyphenols, and saponins, are highlighted for their ability to modulate metabolic pathways, regulate SCFAs metabolism, and mitigate ARGs dissemination. (C, D) Waste management and policy actions, including thermophilic composting, anaerobic digestion, and national AMR policies (EU and China), are shown to reduce environmental ARGs reservoirs. Overall, the model supports a mitigation framework aligned with the One Health concept
Paper: The gut resistome in poultry production: microbial ecology, antibiotic use, and sustainable control approaches. Zonghui Jian, et al. Front Microbiol. 2026 Feb 24;17(NA). PMC12971721, F4
Pathway figure: An integrated mitigation model is proposed to reduce the poultry gut resistome
